RFM1 (SGD:S000005805)
GO-CAM causal activity model. Organism: Saccharomyces cerevisiae S288C.

Annotated activities:
- RFM1 acts in positive regulation of DNA-templated DNA replication initiation [genetic interaction: PMID 18990212]
- RFM1 acts in negative regulation of transcription by RNA polymerase II (part of mitotic cell cycle) [mutant phenotype: PMID 12612074]
- RFM1 has protein-macromolecule adaptor activity; input SUM1 [physical interaction: PMID 12612074]
- RFM1 has protein-macromolecule adaptor activity; input HST1 [physical interaction: PMID 12612074]
Other statements:
- RFM1 (part of histone deacetylase complex) [physical interaction: PMID 12612074]